Kinetic measurements of one enzymatic reaction
Arabidopsis thaliana: Sulfotransferases (EC 2.8.2).
  - forward direction; rate law Michaelis-Menten; recombinant; pH 7.5, 25 °C; Km(Estradiol-17beta) 3e-06 M, concentration(Estradiol-17beta) 6e-07 to 2.1e-05 M, concentration(3'-Phosphoadenylyl sulfate) 5e-06 M, Vmax 1.6e-09 katal g^-1, Vmax/Km(Estradiol-17beta) 0.0005 katal M^-1 g^-1, concentration(unknown compound) 0.1 mg/ml

Reaction: 3'-Phosphoadenylyl sulfate + Estradiol-17beta <-> Adenosine 3',5'-bisphosphate + Estradiol 17-sulfate (SABIO-RK)